Haloacetate (cpd01248) in ModelSEED biochemistry

formula C2H3O2R, charge 0, mass 59.0; SMILES *CC(=O)O

Synonyms: 1,2-saturated fatty acid anion; a 1,2-saturated fatty acid; a carboxylate siderophore; a haloacetate; haloacetate (1-)

KEGG C01812; MetaCyc Carboxylate-siderophores; ChEBI 83955, 85638

Consumed in:
- H2O + Haloacetate <=> 2 H+ + Glycolate + Halide (rxn06154, EC 3.8.1.3)
- H2O + Haloacetate <=> Glycolate + HX (rxn14067)
- H2O + Haloacetate <=> 2 H+ + Glycolate + Sulfur-Acceptors (rxn48660)
- O2 + 2 H+ + Haloacetate + 2 Fe(II)-[cytochrome b5] <=> H2O + (R)-2-Hydroxyacid + 2 Fe(III)-[cytochrome b5] (rxn50894)
- O2 + 2 H+ + Haloacetate + 2 Fe(II)-[cytochrome b5] <=> H2O + 2-Hydroxy carboxylate + 2 Fe(III)-[cytochrome b5] (rxn51101)
- H2O2 + Haloacetate <=> H2O + 2-Hydroxy carboxylate (rxn52606)
- O2 + Haloacetate <=> H+ + 2R-HYDROPEROXY-FATTY-ACIDS (rxn55479)